capsule polysaccharide biosynthesis locus of Bacteroides thetaiotaomicron (PUL0350)
============================================================

Experimentally studied polysaccharide utilization locus (dbCAN-PUL).
Substrate: capsule polysaccharide
Direction: biosynthesis
Organism: Bacteroides thetaiotaomicron
Genome: AE015928.1, 1663708-1685198
Loci: BT_1338-BT_1358
Evidence: microarray
PMID: 16968696
CAZyme families: GT4,GT2,GT4,GT2
Paper: Functional genomic and metabolic studies of the adaptations of a prominent adult human gut symbiont, Bacteroides thetaiotaomicron, to the suckling period. 16968696, J Biol Chem. 2006 Nov 24;281(47):36269-79. doi: 10.1074/jbc.M606509200. Epub 2006 Sep 12.

The adult human gut microbiota is dominated by two divisions of Bacteria, the Bacteroidetes and the Firmicutes. Assembly of this community begins at birth through processes that remain largely undefined. In this report, we examine the adaptations of Bacteroides thetaiotaomicron, a prominent member of the adult distal intestinal microbiota, during the suckling and weaning periods. Germ-free NMRI mice were colonized at birth from their gnotobiotic mothers, who harbored this anaerobic Gram-negative saccharolytic bacterium. B. thetaiotaomicron was then harvested from the ceca of these hosts during the suckling period (postnatal day 17) and after weaning (postnatal day 30). Whole genome transcriptional profiles were obtained at these two time points using custom B. thetaiotaomicron GeneChips. Transcriptome-based in silico reconstructions of bacterial metabolism and gas chromatography-mass spectrometry and biochemical assays of carbohydrate utilization in vivo indicated that in the suckling gut B. thetaiotaomicron prefers host-derived polysaccharides, as well as mono- and oligosaccharides present in mother's milk. After weaning, B. thetaiotaomicron expands its metabolism to exploit abundant, plant-derived dietary polysaccharides. The bacterium's responses to postnatal alterations in its nutrient landscape involve expression of gene clusters encoding environmental sensors, outer membrane proteins involved in binding and import of glycans, and glycoside hydrolases. These expression changes are interpreted in light of a phylogenetic analysis that revealed unique expansions of related polysaccharide utilization loci in three human alimentary tract-associated Bacteroidetes, expansions that likely reflect the evolutionary adaptations of these species to different nutrient niches.

Genes in order:

BT_1338, 1-549 (-)
BT_1339, 573-1679 (-): transporter, TC 9.B.146.1.4
BT_1340, 1697-2509 (-)
BT_1341, 2535-3848 (-): signal transduction protein, Pyr_redox
BT_1342, 3856-4917 (-)
BT_1343, 4946-6013 (-)
BT_1344, 6010-7113 (-): CAZyme, GT4
BT_1345, 7113-8006 (-)
BT_1346, 8024-9049 (-)
BT_1347, 9058-9915 (-): CAZyme, GT2_Glycos_transf_2 + GT2
BT_1348, 9941-10831 (-)
BT_1349, 10828-11274 (-)
BT_1350, 11262-12362 (-)
BT_1351, 12374-13147 (-)
BT_1352, 13149-14318 (-): CAZyme, GT4
BT_1353, 14332-15369 (-): CAZyme, GT2_Glycos_transf_2 + GT2
BT_1354, 15369-16910 (-)
BT_1355, 16924-18063 (-)
BT_1356, 18078-20447 (-)
BT_1357, 20505-20873 (-)
BT_1358, 20919-21491 (-)